A compound

Properties
* Formula: PtCl2(NH3)2
* Exact mass: 298.9556
* Mol weight: 300.05

This compound is Cisplatin.
KEGG compound C06911
Also called: cis-Diamminedichloroplatinum(II); [PtCl2(NH3)2]; CDDP

Comment
* Same as: D00275

Cross-references
* CAS: 15663-27-1
* PubChem: 9128
* PDB-CCD: CPT[PDBj]
* NIKKAJI: J277.914E
